Caption: Parallel communication routes between the immune system and brain. The neural pathway involves rapid communication of immune signals via primary afferent nerves. For instance, peripherally produced cytokines directly stimulate vagal afferents from the liver to elicit central responses. In the diffusion pathway, blood-derived cytokines passively traverse the blood-brain barrier at “leaky” brain regions, including the circumventricular organs. Transportation of peripheral cytokines occurs by an energy-dependent, saturable process involving transporters integral in the blood-brain barrier. A fourth route of communication currently being investigated involves endothelial cells composing the blood-brain barrier. It is believed that circulating cytokines bind to endothelial receptors to elicit the release of immune molecules (e.g., cytokines, NOS, etc.) directly into brain regions. Regardless of the pathway, inflammatory mediators released into the CNS activate brain microglial cells to release inflammatory cytokines, which subsequently bind neuronal receptors in specific brain regions (e.g., hippocampus) to initiate the sickness behavior syndrome.
Paper: Aging, microglial cell priming, and the discordant central inflammatory response to signals from the peripheral immune system. Ryan N. Dilger, et al. J Leukoc Biol. 2008 Oct;84(4):932-939. PMC2538600, Fig. 1
Pathway figure: Parallel communication routes between the immune system and brain
